Curated chemical-gene interactions, Comparative Toxicogenomics Database
Organism: Rattus norvegicus

The compound results in decreased expression of mRNA:
- Acaa2, Adh1c, Angptl4, Bmal1, Ces1d, Cry1, Cyp27a1, Cyp2b1, Cyp2b2, Decr2, Dhrs4, Ehhadh, Gcdh, Gstm1, Hprt1, Rorc, Sod2 (PMID 29788408)

The compound results in increased expression of mRNA:
- Nr1d1, Nr1d2, Tns2, Tymp (PMID 29788408)

Compound: 2,3,3',4',5-pentachloro-4-hydroxybiphenyl (MeSH C111120)
